Regulated entity: NFX1
Type: protein
Organism: Homo sapiens
Identifier: Q12986
Protein name: Transcriptional repressor NF-X1

Curated causal relations that act on it:
1. PABPC1 (Polyadenylate-binding protein 1) up-regulates the activity of NFX1 by binding.
  Evidence (PMID 17267499; Homo sapiens, culture condition:3-hydroxybenzoate-grown cell): We identifiednew protein partners of NFX1-123, including several cytoplasmic poly(A) binding proteins (PABPCs) thatinteracted with NFX1-123 through its N-terminal PAM2 motif. Central to our findings were our observations that PABPCs copurify with NFX1-123, that a PAM2 motif is present in NFX1, and this motif and the PABPCs are important in the enhancement of hTERT activity by NFX1-123.
2. PABPC4 (Polyadenylate-binding protein 4) up-regulates the activity of NFX1 by binding.
  Evidence (PMID 17267499; Homo sapiens, culture condition:3-chlorobenzoate-grown cell): We identifiednew protein partners of NFX1-123, including several cytoplasmic poly(A) binding proteins (PABPCs) thatinteracted with NFX1-123 through its N-terminal PAM2 motif. Central to our findings were our observations that PABPCs copurify with NFX1-123, that a PAM2 motif is present in NFX1, and this motif and the PABPCs are important in the enhancement of hTERT activity by NFX1-123.
3. Ub:E2 (complex: E2 conjugating enzyme, Ubiquitin) up-regulates the activity of NFX1 by ubiquitination.
  Evidence (PMID 34199813; Homo sapiens): The ubiquitination process is mediated sequentially by three classes of enzymes consisting of a Ub-activating enzyme E1, a Ub-conjugating enzyme E2, and a Ub ligase E3. Ub is first activated by E1 in an adenosine 5′-triphosphate (ATP)-dependent manner t